Reaction: reduced [NADPH--hemoprotein reductase] (MNXM1090405) + albendazole (MNXM3531) + O2 (MNXM735438) = oxidized [NADPH--hemoprotein reductase] (MNXM1090406) + hydroxyalbendazole (MNXM1100493) + H2O (WATER)
Not balanced or not checked.

The same reaction in each source database:
- Rhea: albendazole + reduced [NADPH--hemoprotein reductase] + O2 = hydroxyalbendazole + oxidized [NADPH--hemoprotein reductase] + H2O + H(+)

Names: albendazole monooxygenase (hydroxylating)
EC numbers: 1.14.14.74 (albendazole monooxygenase (hydroxylating))
Source identifiers: Rhea 56288
MetaNetX MNXR170684
